MNXR178552: glucosyltransferarse

Reaction: 3-glc-glc-glc, 23-ara, 28-ara-rha-xyl zhanic acid (MNXM484200) = zanhic acid (MNXM722677)
Not balanced or not checked.
Compounds:
- 3-glc-glc-glc, 23-ara, 28-ara-rha-xyl zhanic acid (MNXM484200; seedM:cpd28851)
- zanhic acid (MNXM722677; seedM:cpd28854)
EC numbers: 2.4.-.-

The same reaction in each source database:
- ModelSEED rxn28832 (glucosyltransferarse; RXN2GG-5451.c): zanhic acid = 3-glc-glc-glc, 23-ara, 28-ara-rha-xyl zhanic acid
